EC 1.4.3.3: D-amino-acid oxidase (BRENDA) (part 15 of 19)
Reaction: a D-amino acid + H2O + O2 = a 2-oxo carboxylate + NH3 + H2O2

Variants (continued):
- I230A/R283G (mutant accepts 1-(4-chlorophenyl)-1-phenylmethanamine as substrate, activity with (R)-1-phenylethylamine is diminished 10fold as compared with the Y228L/R283G variant); Sus scrofa [Yasukawa 2018]
- I230C/R283G (accepts 1-(4-chlorophenyl)-1-phenylmethanamine as substrate); Sus scrofa [Yasukawa 2018]
- I230F/R283G (accepts 1-(4-chlorophenyl)-1-phenylmethanamine as substrate); Sus scrofa [Yasukawa 2018]
- L118H (mutant with altered substrate specificity); Rhodotorula toruloides [Pollegioni 2007b]
- L56T (increase in activity towards D-alanine, decrease in activity towards D-serine, D-tryptophan); Homo sapiens [Subramanian 2018]
- M156L (mutant shows increased H2O2 resistance); Trigonopsis variabilis [Pollegioni 2007b]
- M209L (mutant shows increased H2O2 resistance); Trigonopsis variabilis [Pollegioni 2007b]
- M213E (increased overall activity compared to the wild type enzyme); Rhodotorula toruloides [Rosini 2008]
- M213E (mutant shows lower activity on neutral and basic amino acids compared to the wild type enzyme); Rhodotorula toruloides [Boselli 2007]
- M213G (increased overall activity compared to the wild type enzyme); Rhodotorula toruloides [Rosini 2008]
- M213G (mutant shows lower activity and substrate specificity constant on the natural aromatic D-amino acids and higher acitivy on artificial amino acids compared to the wild type enzyme); Rhodotorula toruloides [Caligiuri 2008]
- M213R (increased overall activity compared to the wild type enzyme); Rhodotorula toruloides [Rosini 2008]
- M213R (mutant shows lower activity on neutral and basic amino acids compared to the wild type enzyme); Rhodotorula toruloides [Boselli 2007]
- M213R (the ratio of turnover number to Km-value for D-Asp is 74fold higher than that of the wild-type enzyme, the ratio of turnover number to Km-value for D-Glu is 29.5fold higher than that of the wild-type enzyme, the ratio of turnover number to Km-value for D-Ala is 172fold lower than that of the wild-type enzyme, the ratio of turnover number to Km-value for D-Pro is 166fold lower than that of the wild-type enzyme, the ratio of turnover number to Km-value for D-Asn is 9.4fold lower than that of the wild-type enzyme, the ratio of turnover number to Km-value for D-Gln is 3.2fold higher than that of the wild-type enzyme, the ratio of turnover number to Km-value for D-Met is 56fold lower than that of the wild-type enzyme); Rhodotorula toruloides [Sacchi 2002]
- M213R/Y238R (the ratio of turnover number to Km-value for D-Asp is 36.6fold higher than that of the wild-type enzyme, the ratio of turnover number to Km-value for D-Ala is 1000fold lower than that of the wild-type enzyme); Rhodotorula toruloides [Sacchi 2002]
- P219L (mutation to corresponding residue of porcine DAO. The turnover numbers (kcat) of P219L are unchanged, but its Km values are decreased compared with wild-type, leading to an increase in the catalytic efficiency (kcat/Km). Benzoate inhibits P219L with lower Ki value); Homo sapiens [Rachadech 2020]
- Q144R (increased overall activity compared to the wild type enzyme); Rhodotorula toruloides [Rosini 2008]
- Q144R (mutant with altered substrate specificity); Rhodotorula toruloides [Pollegioni 2007b]
- Q144R (site-directed mutagenesis, the mutant shows reduced activity comapared to the wild-type enzyme); Rhodotorula toruloides [Rosini 2009]
- Q339E (decreased overall activity compared to the wild type enzyme); Rhodotorula toruloides [Rosini 2008]
- Q339E (mutant shows lower activity on neutral and basic amino acids compared to the wild type enzyme); Rhodotorula toruloides [Boselli 2007]
- Q339N (mutant shows lower activity on neutral and basic amino acids compared to the wild type enzyme); Rhodotorula toruloides [Boselli 2007]
- R110A (site-directed mutagenesis, the mutant shows activity similar to the wild-type enzyme, but shows increased temperature denaturation. Release of FAD is the dominant path of thermal denaturation of R110A); Trigonopsis variabilis [Mueller 2010]
- R199W (naturally occuring mutation, the mutation in the D-amino acid oxidase gene is associated with classical adult onset familial amyotrophic lateral sclerosis the 14.52 cM region on chromosome 12q22-23 is linked to disease. Neuronal cell lines expressing R199W DAO show decreased viability and increased ubiquitinated aggregates compared with cells expressing the wild-type protein, overview. Lentiviral-mediated expression of mutant R199W DAO in primary motor neuron cultures causes increased TUNEL labeling); Homo sapiens [Mitchell 2010]
- R221D/Y224G (decreased catalytic activity for D-Ala compared to the wild type enzyme); Sus scrofa [Pollegioni 2007b]
- R283G (mutant has completely lost the activity for D-amino acids but accepts 1-(4-chlorophenyl)-1-phenylmethanamine as substrate); Sus scrofa [Yasukawa 2018]
- R285A (decreased activity with D-amino acids); Rhodotorula toruloides [Molla 2000]
- R285A/D/K/Q (inactive); Rhodotorula toruloides [Boselli 2007]
- R285D (decreased activity with D-amino acids); Rhodotorula toruloides [Molla 2000]
- R285K (decreased activity with D-amino acids); Rhodotorula toruloides [Molla 2000]
- R285Q (decreased activity with D-amino acids); Rhodotorula toruloides [Molla 2000]
- S19G/S120P/Q144R/K321M/A345V (library screening and identification of a naturally occuring DAAO mutant with increased activity at low O2 and D-Ala concentrations and a 10fold lower Km for O2); Rhodotorula toruloides [Rosini 2009]
- S19G/S120P/Q144R/K321M/A345V (the mutant possesses a 10fold lower KM,O2, thus resulting in dramatically increased activity at low O2 concentrations); Rhodotorula toruloides [Pollegioni 2011]
- S335G (mutant enzyme has a lower turnover number with D-Ala than wild-type enzyme. The spectral and ligand binding properties of the mutant are similar to those of the wild-type enzyme); Rhodotorula toruloides [Boselli 2004]
- S335G (mutant shows lower activity on neutral and basic amino acids compared to the wild type enzyme); Rhodotorula toruloides [Boselli 2007]
- S335H (mutant shows lower activity on neutral and basic amino acids compared to the wild type enzyme); Rhodotorula toruloides [Boselli 2007]
- S335R (mutant shows lower activity on neutral and basic amino acids compared to the wild type enzyme); Rhodotorula toruloides [Boselli 2007]
- T317A (decreased activity to FAD); Sus scrofa [Setoyama 2002]
- T56L (decrease in activity towards D-alanine, increase in activity towards D-serine, D-tryptophan); Sus scrofa [Subramanian 2018]
- T60A/Q144R/K152E (increased overall activity compared to the wild type enzyme); Rhodotorula toruloides [Rosini 2008]
- W243I (mutant ezyme with a significantly lower content of flavin cofactor. Loss of the tertiary structure elements and of the flavin cofactor occurs at lower temperatures in mutant than in the dimeric wild-type enzyme. The midpoint concentration of urea required for unfolding is significanlty lower than for the wild-type enzyme); Rhodotorula toruloides [Caldinelli 2006]
- W243Y (mutant enzyme retains the FAD coenzyme. Loss of the tertiary structure elements and of the flavin cofactor occurs at lower temperatures in mutant than in the dimeric wild-type enzyme); Rhodotorula toruloides [Caldinelli 2006]
- Y223F (mutant shows lower activity on neutral and basic amino acids compared to the wild type enzyme); Rhodotorula toruloides [Boselli 2007]
- Y223F (slower substrate binding than the wild-type); Trigonopsis variabilis [Pilone 2000]
- Y223S (mutant shows lower activity on neutral and basic amino acids compared to the wild type enzyme); Rhodotorula toruloides [Boselli 2007]
- Y223S (strongly decreased turnover number); Rhodotorula toruloides [Pollegioni 2007b]
- Y224F (turnover numbers similar to wild-type); Sus scrofa [Pollegioni 1994]
- Y228F (50% activity compared to the wild type enzyme, 120fold decreased reduction rate); Sus scrofa [Pollegioni 2007b]
- Y228F (turnover numbers lower than turnover numbers of wild-type); Sus scrofa [Pollegioni 1994]
- Y228L (about 20% of wild-type activity wih phenylalanine); Sus scrofa [Yasukawa 2018]
- Y228L/F242I/R283G (mutant is able to oxidize 1-(2-naphthyl)ethylamine); Sus scrofa [Yasukawa 2020]
- Y228L/R283G ((R)-alpha-methylbenzylamine as neutral amine is substrate of mutant Y228L/R283G, while an active-site residue, likely Tyr224, must be uncharged for productive binding. The oxidative half-reaction is unperturbed by the mutation and with flavin oxidation preceding product release); Sus scrofa [Trimmer 2017]
- Y228L/R283G (mutant accepts 1-(4-chlorophenyl)-1-phenylmethanamine as substrate); Sus scrofa [Yasukawa 2018]
- Y228L/R283G (mutant displays altered substrate specificity toward (R)-amines acting on alpha-methylbenzylamine and its derivatives, alpha-ethylbenzylamine, alkylamine, and cyclic secondary amines, and totally losing the activities toward the original substrates, D-amino acids); Sus scrofa [Yasukawa 2020]
- Y238F (3fold slower turnover on D-Ala as substrate than wild-type enzyme. KM-value for D-Ala is 2fold lower than the wild-type value, Km-value for D-Ser is 4.7fold lower than the wild-type value, Km-value for D-Pro is 1.7fold lower than the wild-type value, Km-value for D-Trp is 1.5fold lower than the wild-type value, Km-value for cephalosporin is 2.6fold lower than the wild-type value, Km-value for D-Val is 3fold lower than the wild-type value, Km-value for D-Phe is 4.3fold lower than the wild-type value); Rhodotorula toruloides [Boselli 2002]
- Y238F (mutant shows lower activity on neutral and basic amino acids compared to the wild type enzyme); Rhodotorula toruloides [Boselli 2007]
- Y238F (the mutation decreases the rate of product release und to a lesser extend the rate of substrate binding and does not alter significantly the substrate specificity of the enzyme); Rhodotorula toruloides [Pollegioni 2007b]
- Y238R (increased overall activity compared to the wild type enzyme); Rhodotorula toruloides [Rosini 2008]
- Y238R (mutant shows lower activity on neutral and basic amino acids compared to the wild type enzyme); Rhodotorula toruloides [Boselli 2007]
- Y238S (3fold slower turnover on D-Ala as substrate than wild-type enzyme. KM-value for D-Ala is 2fold lower than the wild-type value, Km-value for D-Ser is 8fold lower than the wild-type value, Km-value for D-Pro is 1.6fold lower than the wild-type value, Km-value for D-Trp is identical to wild-type value, Km-value for cephalosporin is 2.6fold lower than the wild-type value, Km-value for D-Val is 3.2fold lower than the wild-type value, Km-value for D-Phe is 7.5fold lower than the wild-type value); Rhodotorula toruloides [Boselli 2002]
- Y238S (mutant shows lower activity on neutral and basic amino acids compared to the wild type enzyme); Rhodotorula toruloides [Boselli 2007]
- Y238S (the mutation decreases the rate of product release und to a lesser extend the rate of substrate binding and does not alter significantly the substrate specificity of the enzyme); Rhodotorula toruloides [Pollegioni 2007b]
- Y55A (slight reduction in activity towards D-alanine, D-serine, increase in activity towards D-tryptophan, D-histidine, D-methionine, D-phenylalanine, D-tyrosine); Homo sapiens [Subramanian 2018]
- Y55A (strong reduction in activity towards D-alanine, D-serine, increase in activity towards D-tryptophan, D-phenylalanine, D-tyrosine, D-arginine); Sus scrofa [Subramanian 2018]
- Y55A/L56T (about 40-60% reduction in activity towards D-alanine, D-serine, slight reduction in activity towards D-tryptophan); Homo sapiens [Subramanian 2018]
- Y55A/T56L (decrease in activity towards D-alanine, D-serine, increase in activity towards D-tryptophan); Sus scrofa [Subramanian 2018]
- Y55W (20-40% reduction in activity towards D-alanine, D-serine, no change in activity towards D-tryptophan); Homo sapiens [Subramanian 2018]
- Y55W (strong reduction in activity towards D-alanine, D-serine, increase in activity towards D-tryptophan); Sus scrofa [Subramanian 2018]
- Y55W/L56T (50-70% reduction in activity towards D-alanine, D-serine, no change in activity towards D-tryptophan); Homo sapiens [Subramanian 2018]
- Y55W/T56L (increase in activity towards D-alanine, D-tryptophan, D-arginine, D-cysteine, D-phenylalanine, D-tyrosine, decrease in activity towards D-serine); Sus scrofa [Subramanian 2018]

Subunits:
- hDAAO exists as an equilibrium of holo- and apoprotein forms in solution; Homo sapiens [Caldinelli 2009]
- x * 35000, SDS-PAGE; Schizosaccharomyces pombe [Gisby 2012]
- x * 36117, sequence calculation; Caenorhabditis elegans [Katane 2010b]
- x * 38000, SDS-PAGE; Trigonopsis variabilis [Komarova 2012]
- x * 38200, SDS-PAGE; Rhodotorula toruloides [Simonetta 1989]
- x * 38500-39000, SDS-PAGE; Rattus norvegicus [Chung 2010]
- x * 39000, SDS-PAGE; Trigonopsis variabilis, Cyprinus carpio, Xenopus laevis [Kubicek-Pranz 1985, Sarower 2003a, Slavica 2005, Soma 2013, Hou 2013]
- x * 39000, calculated from amino acid sequence; Schizosaccharomyces pombe [Gisby 2012]
- x * 39300; Trigonopsis variabilis [Tishkov 2005]
- x * 39600; Sus scrofa [Tishkov 2005]
- x * 40000; Rhodotorula toruloides [Tishkov 2005]
- x * 44800, calculated from amino acid sequence; uncultured bacterium [Ou 2015]
- x * 45000, SDS-PAGE; uncultured bacterium [Ou 2015]
- x * 78000, recombinant maltose-binding protein fusion protein, SDS-PAGE; Zea mays [Gholizadeh 2009]
- dimer; Trigonopsis variabilis, Rhodotorula toruloides, Homo sapiens [Ju 1998, Pilone 2000, Pollegioni 2003, Molla 2006, Arroyo 2007]
- dimer (2 * 37000, SDS-PAGE); Rhodotorula toruloides [Simonetta 1987]
- dimer (2 * 40000, mutant enzyme M213R and wilde-type enzyme, SDS-PAGE); Rhodotorula toruloides [Sacchi 2002]
- dimer (alpha2, 2 * 40000, SDS-PAGE); Trigonopsis variabilis [Pilone 2000, Pollegioni 1993b]
- dimer (x-ray crystallography); Homo sapiens [Pollegioni 2007a]
- dimer alpha2, 2 * 40000, SDS-PAGE; Trigonopsis variabilis [Szwajcer 1985]
- homodimer; Rhodotorula toruloides, Trigonopsis variabilis, Homo sapiens [Caldinelli 2006, Mueller 2010, Mitchell 2010, Sacchi 2012]
- homodimer (2 * 20000, SDS-PAGE); Rhodotorula toruloides, Trigonopsis variabilis [Wang 2008a]
- homodimer (2 * 34500, native enzyme, gel filtration); Glutamicibacter protophormiae [Geueke 2007]
- homodimer (2 * 39000, native D-amino acid oxidase, SDS-PAGE); Sus scrofa [Fang 2008]
- homodimer (2 * 40000, SDS-PAGE); Rhodotorula toruloides, Homo sapiens, Sus scrofa [Pollegioni 2007b, Sacchi 2008, Kuan 2008]
- homodimer (2 * 40000, stable homodimer even in the apoprotein form); Homo sapiens [Caldinelli 2009]
- homodimer (2 * 40076, estimated from amino acid sequence); Rhodotorula toruloides [Pollegioni 2007a]
- homodimer (2 * 65000, recombinant polyethylene glycol-conjugated D-amino acid oxidase, SDS-PAGE); Sus scrofa [Fang 2008]
- homodimer (structure-function relationship analysis, overview); Homo sapiens [Romano 2009]
- homodimer (x-ray crystallography); Homo sapiens, Sus scrofa [Kawazoe 2007b, Pollegioni 2007b]
- monomer; Sus scrofa [Pilone 2000]
- monomer (1 * 35000, SDS-PAGE); Rubrobacter xylanophilus [Takahashi 2014]
- monomer (1 * 35100, calculated from amino acid sequence); Rubrobacter xylanophilus [Takahashi 2014]
- monomer (1 * 38000, SDS-PAGE); Sus scrofa [Tu 1973]
- monomer (1 * 39000, SDS-PAGE); Candida tropicalis [Yoshizawa 1986]
- monomer (1 * 40000, SDS-PAGE); Rattus norvegicus [Frattini 2011]
- monomer (1 * 40000, mutant enzyme DELTASer308-Lys321, SDS-PAGE); Rhodotorula toruloides [Piubelli 2002]
- monomer (1 * 41000, SDS-PAGE); [Candida] boidinii [Yurimoto 2001]
- tetramer (4 * 42000, SDS-PAGE); Rasamsonia emersonii [Shimekake 2019]

Molecular weight:
- 112000-115000 Da (sedimentation and diffusion data); Sus scrofa [Yagi 1971]
- 113000 Da (recombinant polyethylene glycol-conjugated D-amino acid oxidase, gel filtration); Sus scrofa [Fang 2008]
- 118000-125000 Da (PAGE, gel filtration); Neurospora crassa [Rosenfeld 1977]
- 170000 Da (PAGE); Trigonopsis variabilis [Schraeder 1996]
- 185000 Da (gel filtration); Rasamsonia emersonii [Shimekake 2019]
- 20000 Da (2 * 20000, SDS-PAGE); Rhodotorula toruloides, Trigonopsis variabilis [Wang 2008a]
- 24100 Da (gel filtration); Rubrobacter xylanophilus [Takahashi 2014]
- 320000 Da (PAGE); Trigonopsis variabilis [Schraeder 1996]
- 34500 Da (2 * 34500, native enzyme, gel filtration); Glutamicibacter protophormiae [Geueke 2007]
- 35000 Da (x * 35000, SDS-PAGE); Schizosaccharomyces pombe [Gisby 2012]
- 36117 Da (x * 36117, sequence calculation); Caenorhabditis elegans [Katane 2010b]
- 37000 Da (2 * 37000, SDS-PAGE); Rhodotorula toruloides [Simonetta 1987]
- 37200 Da (gel filtration); Rhodotorula toruloides [Piubelli 2002]
- 38000 Da (sedimentation equilibrium); Sus scrofa [Tu 1973]
- 38000 Da (x * 38000, SDS-PAGE); Trigonopsis variabilis [Komarova 2012]
- 38200 Da (x * 38200, SDS-PAGE); Rhodotorula toruloides [Simonetta 1989]
- 39000 Da (2 * 39000, native D-amino acid oxidase, SDS-PAGE); Sus scrofa [Fang 2008]
- 39000 Da (gel filtration); Candida tropicalis [Yoshizawa 1986]
- 39000 Da (x * 39000, SDS-PAGE); Trigonopsis variabilis, Cyprinus carpio, Xenopus laevis [Kubicek-Pranz 1985, Sarower 2003a, Slavica 2005, Soma 2013, Hou 2013]
- 39000 Da (x * 39000, calculated from amino acid sequence); Schizosaccharomyces pombe [Gisby 2012]
- 39300 Da (x * 39300); Trigonopsis variabilis [Tishkov 2005]
- 39600 Da (x * 39600); Sus scrofa [Tishkov 2005]
- 40000 alpha2, 2 * 40000, SDS-PAGE; Trigonopsis variabilis [Szwajcer 1985]
- 40000 Da (1 * 40000, SDS-PAGE); Rattus norvegicus [Frattini 2011]
- 40000 Da (1 * 40000, mutant enzyme DELTASer308-Lys321, SDS-PAGE); Rhodotorula toruloides [Piubelli 2002]
- 40000 Da (2 * 40000, SDS-PAGE); Rhodotorula toruloides, Homo sapiens, Sus scrofa [Pollegioni 2007b, Sacchi 2008, Kuan 2008]
- 40000 Da (2 * 40000, mutant enzyme M213R and wilde-type enzyme, SDS-PAGE); Rhodotorula toruloides [Sacchi 2002]
- 40000 Da (2 * 40000, stable homodimer even in the apoprotein form); Homo sapiens [Caldinelli 2009]
- 40000 Da (SDS-PAGE); Rhodotorula toruloides, Trigonopsis variabilis [Boselli 2007, Wang 2008a]
- 40000 Da (alpha2, 2 * 40000, SDS-PAGE); Trigonopsis variabilis [Pilone 2000, Pollegioni 1993b]
- 40000 Da (x * 40000); Rhodotorula toruloides [Tishkov 2005]
- 40076 Da (2 * 40076, estimated from amino acid sequence); Rhodotorula toruloides [Pollegioni 2007a]
- 41000 Da (1 * 41000, SDS-PAGE); [Candida] boidinii [Yurimoto 2001]
- 43000 Da (gel filtration); [Candida] boidinii [Yurimoto 2001]
- 45000 Da (SDS-PAGE); Trigonopsis variabilis [Liu 2008]
- 570000 Da (gel filtration); Trigonopsis variabilis [Schraeder 1996]
- 65000 Da (2 * 65000, recombinant polyethylene glycol-conjugated D-amino acid oxidase, SDS-PAGE); Sus scrofa [Fang 2008]
- 69000 Da (native enzyme, gel filtration); Glutamicibacter protophormiae [Geueke 2007]
- 78000 Da (x * 78000, recombinant maltose-binding protein fusion protein, SDS-PAGE); Zea mays [Gholizadeh 2009]
- 79000 Da; Rhodotorula toruloides [Pollegioni 1995, Pilone 2000]
- 79000 Da (gel filtration); Rhodotorula toruloides [Simonetta 1987]
- 80000 Da (SDS-PAGE); Rhodotorula toruloides, Sus scrofa, Homo sapiens [Pollegioni 2007b, Sacchi 2008, Kuan 2008]
- 80000 Da (gel filtration); Trigonopsis variabilis [Dib 2006]
- 80150 Da (estimated from amino acid sequence); Rhodotorula toruloides [Pollegioni 2007a]
- 86000 disc gel electrophoresis; Trigonopsis variabilis [Szwajcer 1985]

References:
[Sacchi 2002] Sacchi, S.; Lorenzi, S.; Molla, G.; Pilone, M.S.; Rossetti, C.; Pollegioni, L. Engineering the substrate specificity of D-amino-acid oxidase (2002), J. Biol. Chem., 277, 27510-27516.
[Simonetta 1989] Simonetta, M.P.; Pollegioni, L.; Casalin, P.; Curti, B.; Ronchi, S. Properties of D-amino-acid oxidase from Rhodotorula gracilis (1989), Eur. J. Biochem., 180, 199-204.
[Yoshizawa 1986] Yoshizawa, M.; Ueda, M.; Mozaffar, S.; Tanaka, A. Some properties of peroxisome-associated D-amino acid oxidase from Candida tropicalis (1986), Agric. Biol. Chem., 50, 2637-2638.
[Yagi 1971] Yagi, K. D-Amino acid oxidase and its complexes (hog kidney) (1971), Methods Enzymol., 17B, 608-622.
[Rosenfeld 1977] Rosenfeld, M.G.; Leiter, E.H. Isolation and characterization of a mitochondrial D-amino acid oxidase from Neurospora crassa (1977), Can. J. Biochem., 55, 66-74.
[Szwajcer 1985] Szwajcer, E.; Mosbach, K. Isolation and partial characterization of a D-amino acid oxidase active against cephalosporin. c from the yeast Trigonopsis variabilis (1985), Biotechnol. Lett., 7, 1-7.
[Kubicek-Pranz 1985] Kubicek-Pranz, E.M.; Röhr, M. D-amino acid oxidase from the yeast Trigonopsis variabilis (1985), J. Appl. Biochem., 7, 104-113.
[Schraeder 1996] Schraeder, T.; Andreesen, J.R. Properties and chemical modification of D-amino acid oxidase from Trigonopsis variabilis (1996), Arch. Microbiol., 165, 41-47.
[Tu 1973] Tu, S.C.; Edelstein, S.J.; McCormick, D.B. A modified purification method and properties of pure porcine D-amino acid oxidase (1973), Arch. Biochem. Biophys., 159, 889-896.
[Simonetta 1987] Simonetta, M.P.; Vanoni, M.A.; Casalin, P. Purification and properties of D-amino-acid oxidase, an inducible flavoenzyme from Rhodotorula gracilis (1987), Biochim. Biophys. Acta, 914, 136-142.
[Yurimoto 2001] Yurimoto, H.; Hasegawa, T.; Sakai, Y.; Kato, N.; Biosci. Biotechnol. Biochem. 65, 627-633 (2001) Characterization and high-level production of D-amino acid oxidase in Candida boidinii
[Setoyama 2002] Setoyama, C.; Nishina,Y.; Tamaoki, H.; Mizutani, H.; Miyahara, I.; Hirotsu, K.; Shiga, K.; Miura, R. Effects of hydrogen bond in association with flavin and substrate in flavoenzyme D-amino acid oxidase. The catalytic and structural roles of gly313 and thr317 (2002), J. Biochem., 131, 59-69.
[Molla 2000] Molla, G.; Porrini, D.; Job, V.; Motteran, L.; Vegezzi, C.; Campaner, S.; Pilone, M.S.; Pollegioni, L. Role of arginine 285 in the active site of Rhodotorula gracilis D-amino acid oxidase. A site-directed mutagenesis study (2000), J. Biol. Chem., 275, 24715-24721.
[Ju 1998] Ju, S.S.; Lin, L.L.; Wang, W.C.; Hsu, W.H. A conserved aspartate is essential for FAD binding and catalysis in the D-amino acid oxidase from Trigonopsis variabilis (1998), FEBS Lett., 436, 119-122.
[Pollegioni 1994] Pollegioni, L.; Fukui, K.; Massey, V. Studies on the kinetic mechanism of pig kidney D-amino acid oxidase by site-directed mutagenesis of tyrosine 224 and tyrosine 228 (1994), J. Biol. Chem., 269, 31666-31673.
[Pollegioni 1995] Pollegioni, L.; Ceciliani, F.; Curti, B.; Ronchi, S.; Pilone, M.S.; Biochem. J. 310, 577-583 (1995) Studies on the structural and functional aspects of Rhodotorula gracilis D-amino acid oxidase by limited trypsinolysis
[Pilone 2000] Pilone, M.S. D-Amino acid oxidase: new findings (2000), Cell. Mol. Life Sci., 57, 1732-1747.
[Pollegioni 1993b] Pollegioni, L.; Buto, S.; Tischer, W.; Ghisla, S.; Pilone, M.S. Characterization of D-amino acid oxidase from Trigonopsis variabilis (1993), Biochem. Mol. Biol. Int., 31, 709-717.
[Sarower 2003a] Sarower, M.G.; Okada, S.; Abe, H. Molecular characterization of D-amino acid oxidase from common carp Cyprinus carpio and its induction with exogenous free D-alanine (2003), Arch. Biochem. Biophys., 420, 121-129.
[Tishkov 2005] Tishkov, V.I.; Khoronenkova, S.V. D-Amino acid oxidase: structure, catalytic mechanism, and practical application (2005), Biochemistry, 70, 40-54.
[Boselli 2004] Boselli, A.; Piubelli, L.; Molla, G.; Sacchi, S.; Pilone, M.S.; Ghisla, S.; Pollegioni, L. On the mechanism of Rhodotorula gracilis D-amino acid oxidase: role of the active site serine 335 (2004), Biochim. Biophys. Acta, 1702, 19-32.
[Boselli 2002] Boselli, A.; Sacchi, S.; Job, V.; Pilone, M.S.; Pollegioni, L. Role of tyrosine 238 in the active site of Rhodotorula gracilis D-amino acid oxidase. A site-directed mutagenesis study (2002), Eur. J. Biochem., 269, 4762-4771.
[Piubelli 2002] Piubelli, L.; Caldinelli, L.; Molla, G.; Pilone, M.S.; Pollegioni, L. Conversion of the dimeric D-amino acid oxidase from Rhodotorula gracilis to a monomeric form. A rational mutagenesis approach (2002), FEBS Lett., 526, 43-48.
[Pollegioni 2003] Pollegioni, L.; Iametti, S.; Fessas, D.; Caldinelli, L.; Piubelli, L.; Barbiroli, A.; Pilone, M.S.; Bonomi, F. Contribution of the dimeric state to the thermal stability of the flavoprotein D-amino acid oxidase (2003), Protein Sci., 12, 1018-1029.
[Slavica 2005] Slavica, A.; Dib, I.; Nidetzky, B. Single-site oxidation, cysteine 108 to cysteine sulfinic acid, in D-amino acid oxidase from Trigonopsis variabilis and its structural and functional consequences (2005), Appl. Environ. Microbiol., 71, 8061-8068.
[Dib 2006] Dib, I.; Slavica, A.; Riethorst, W.; Nidetzky, B. Thermal inactivation of D-amino acid oxidase from Trigonopsis variabilis occurs via three parallel paths of irreversible denaturation (2006), Biotechnol. Bioeng., 94, 645-654.
[Caldinelli 2006] Caldinelli, L.; Molla, G.; Pilone, M.S.; Pollegioni, L. Tryptophan 243 affects interprotein contacts, cofactor binding and stability in D-amino acid oxidase from Rhodotorula gracilis (2006), FEBS J., 273, 504-512.
[Molla 2006] Molla, G.; Sacchi, S.; Bernasconi, M.; Pilone, M.S.; Fukui, K.; Polegioni, L. Characterization of human D-amino acid oxidase (2006), FEBS Lett., 580, 2358-2364.
[Geueke 2007] Geueke, B.; Weckbecker, A.; Hummel, W. Overproduction and characterization of a recombinant D-amino acid oxidase from Arthrobacter protophormiae (2007), Appl. Microbiol. Biotechnol., 74, 1240-1247.
[Arroyo 2007] Arroyo, M.; Menendez, M.; Garcia, J.L.; Campillo, N.; Hormigo, D.; De la Mata, I.; Castillon, M.P.; Acebal, C. The role of cofactor binding in tryptophan accessibility and conformational stability of His-tagged D-amino acid oxidase from Trigonopsis variabilis (2007), Biochim. Biophys. Acta, 1774, 556-565.
[Boselli 2007] Boselli, A.; Piubelli, L.; Molla, G.; Pilone, M.S.; Pollegioni, L.; Sacchi, S. Investigating the role of active site residues of Rhodotorula gracilis D-amino acid oxidase on its substrate specificity (2007), Biochimie, 89, 360-368.
[Wang 2008a] Wang, S.J.; Yu, C.Y.; Lee, C.K.; Chern, M.K.; Kuan, I.C. Subunit fusion of two yeast D-amino acid oxidases enhances their thermostability and resistance to H2O2 (2008), Biotechnol. Lett., 30, 1415-1422.
[Pollegioni 2007a] Pollegioni, L.; Piubelli, L.; Sacchi, S.; Pilone, M.S.; Molla, G. Physiological functions of D-amino acid oxidases: from yeast to humans (2007), Cell. Mol. Life Sci., 64, 1373-1394.
[Kawazoe 2007b] Kawazoe, T.; Park, H.K.; Iwana, S.; Tsuge, H.; Fukui, K. Human D-amino acid oxidase: an update and review (2007), Chem. Rec., 7, 305-315.
[Pollegioni 2007b] Pollegioni, L.; Sacchi, S.; Caldinelli, L.; Boselli, A.; Pilone, M.S.; Piubelli, L.; Molla, G. Engineering the properties of D-amino acid oxidases by a rational and a directed evolution approach (2007), Curr. Protein Pept. Sci., 8, 600-618.
[Fang 2008] Fang, J.; Deng, D.; Nakamura, H.; Akuta, T.; Qin, H.; Iyer, A.K.; Greish, K.; Maeda, H. Oxystress inducing antitumor therapeutics via tumor-targeted delivery of PEG-conjugated D-amino acid oxidase (2008), Int. J. Cancer, 122, 1135-1144.
[Sacchi 2008] Sacchi, S.; Bernasconi, M.; Martineau, M.; Mothet, J.P.; Ruzzene, M.; Pilone, M.S.; Pollegioni, L.; Molla, G. pLG72 modulates intracellular D-serine levels through its interaction with D-amino acid oxidase: Effect on schizophrenia susceptibility (2008), J. Biol. Chem., 283, 22244-22256.
[Kuan 2008] Kuan, I.; Liao, R.; Hsieh, H.; Chen, K.; Yu, C. Properties of Rhodotorula gracilis D-amino acid oxidase immobilized on magnetic beads through His-tag (2008), J. Biosci. Bioeng., 105, 110-115.
[Rosini 2008] Rosini, E.; Molla, G.; Rossetti, C.; Pilone, M.S.; Pollegioni, L.; Sacchi, S. A biosensor for all D-amino acids using evolved D-amino acid oxidase (2008), J. Biotechnol., 135, 377-384.
[Caligiuri 2008] Caligiuri, A.; DArrigo, P.; Rosini, E.; Pedrocchi-Fantoni, G.; Tessaro, D.; Molla, G.; Servi, S.; Pollegioni, L. Activity of yeast D-amino acid oxidase on aromatic unnatural amino acids (2008), J. Mol. Catal. B, 50, 93-98.
[Liu 2008] Liu, Y.; Li, Q.; Zhu, H.; Yang, J. High soluble expression of D-amino acid oxidase in Escherichia coli regulated by a native promoter (2008), Appl. Biochem. Biotechnol., 158, 313-322.
[Gholizadeh 2009] Gholizadeh, A.; Kohnehrouz, B.B.; Biochemistry (Moscow) 74, 137-144 (2009) Molecular cloning and expression in Escherichia coli of an active fused Zea mays L. D-amino acid oxidase
[Rosini 2009] Rosini, E.; Pollegioni, L.; Ghisla, S.; Orru, R.; Molla, G. Optimization of D-amino acid oxidase for low substrate concentrations - towards a cancer enzyme therapy (2009), FEBS J., 276, 4921-4932.
[Romano 2009] Romano, D.; Molla, G.; Pollegioni, L.; Marinelli, F. Optimization of human D-amino acid oxidase expression in Escherichia coli (2009), Protein Expr. Purif., 68, 72-78.
[Caldinelli 2009] Caldinelli, L.; Molla, G.; Sacchi, S.; Pilone, M.S.; Pollegioni, L. Relevance of weak flavin binding in human D-amino acid oxidase (2009), Protein Sci., 18, 801-810.
[Mueller 2010] Mueller, M.; Kratzer, R.; Schiller, M.; Slavica, A.; Rechberger, G.; Kollroser, M.; Nidetzky, B. The role of Cys108 in Trigonopsis variabilis D-amino acid oxidase examined through chemical oxidation studies and point mutations C108S and C108D (2010), Biochim. Biophys. Acta, 1804, 1483-1491.
[Katane 2010b] Katane, M.; Saitoh, Y.; Seida, Y.; Sekine, M.; Furuchi, T.; Homma, H.; Chem. Biodivers. 7, 1424-1434 (2010) Comparative characterization of three D-aspartate oxidases and one D-amino acid oxidase from Caenorhabditis elegans
[Chung 2010] Chung, S.P.; Sogabe, K.; Park, H.K.; Song, Y.; Ono, K.; Abou El-Magd, R.M.; Shishido, Y.; Yorita, K.; Sakai, T.; Fukui, K. Potential cytotoxic effect of hydroxypyruvate produced from D-serine by astroglial D-amino acid oxidase (2010), J. Biochem., 148, 743-753.
[Mitchell 2010] Mitchell, J.; Paul, P.; Chen, H.J.; Morris, A.; Payling, M.; Falchi, M.; Habgood, J.; Panoutsou, S.; Winkler, S.; Tisato, V.; Hajitou, A.; Smith, B.; Vance, C.; Shaw, C.; Mazarakis, N.D.; de Belleroche, J. Familial amyotrophic lateral sclerosis is associated with a mutation in D-amino acid oxidase (2010), Proc. Natl. Acad. Sci. USA, 107, 7556-7561.
[Sacchi 2012] Sacchi, S.; Caldinelli, L.; Cappelletti, P.; Pollegioni, L.; Molla, G. Structure-function relationships in human D-amino acid oxidase (2012), Amino Acids, 43, 1833-1850.
[Komarova 2012] Komarova, N.V.; Golubev, I.V.; Khoronenkova, S.V.; Chubar, T.A.; Tishkov, V.I.; Biochemistry 77, 1181-1189 (2012) Engineering of substrate specificity of D-amino acid oxidase from the yeast Trigonopsis variabilis: directed mutagenesis of Phe258 residue
[Soma 2013] Soma, H.; Furuya, R.; Kaneko, R.; Tsukamoto, A.; Sirasu, K.; Tanigawa, M.; Nagata, Y. D-Amino acid oxidase and presence of D-proline in Xenopus laevis (2013), Comp. Biochem. Physiol. B, 166, 165-171.
[Frattini 2011] Frattini, L.F.; Piubelli, L.; Sacchi, S.; Molla, G.; Pollegioni, L. Is rat an appropriate animal model to study the involvement of D-serine catabolism in schizophrenia? Insights from characterization of D-amino acid oxidase (2011), FEBS J., 278, 4362-4373.
[Gisby 2012] Gisby, M.F.; Mudd, E.A.; Day, A.; Plant Physiol. 160, 2219-2226 (2012) Growth of transplastomic cells expressing D-amino acid oxidase in chloroplasts is tolerant to D-alanine and inhibited by D-valine
[Hou 2013] Hou, J.; Liu, Y.; Li, Q.; Yang, J. High activity expression of D-amino acid oxidase in Escherichia coli by the protein expression rate optimization (2013), Protein Expr. Purif., 88, 120-126.
[Pollegioni 2011] Pollegioni, L.; Molla, G. New biotech applications from evolved D-amino acid oxidases (2011), Trends Biotechnol., 29, 276-283.
[Ou 2015] Ou, Q.; Liu, Y.; Deng, J.; Chen, G.; Yang, Y.; Shen, P.; Wu, B.; Jiang, C. A novel D-amino acid oxidase from a contaminated agricultural soil metagenome and its characterization (2015), Antonie van Leeuwenhoek, 107, 1615-1623 .
[Takahashi 2014] Takahashi, S.; Furukawara, M.; Omae, K.; Tadokoro, N.; Saito, Y.; Abe, K.; Kera, Y. A highly stable d-amino acid oxidase of the thermophilic bacterium Rubrobacter xylanophilus (2014), Appl. Environ. Microbiol., 80, 7219-7229 .
[Trimmer 2017] Trimmer, E.E.; Wanninayake, U.S.; Fitzpatrick, P.F. Mechanistic studies of an amine oxidase derived from D-amino acid oxidase (2017), Biochemistry, 56, 2024-2030 .
[Yasukawa 2018] Yasukawa, K.; Motojima, F.; Ono, A.; Asano, Y. Expansion of the substrate specificity of porcine kidney D-amino acid oxidase for S-stereoselective oxidation of 4-Cl-benzhydrylamine (2018), ChemCatChem, 10, 3500-3505 .
[Yasukawa 2020] Yasukawa, K.; Kawahara, N.; Motojima, F.; Nakano, S.; Asano, Y. Porcine kidney D-amino acid oxidase-derived R-amine oxidases with new substrate specificities (2020), Enzymes, 47, 117-136 .
[Rachadech 2020] Rachadech, W.; Kato, Y.; Abou El-Magd, R.M.; Shishido, Y.; Kim, S.H.; Sogabe, H.; Maita, N.; Yorita, K.; Fukui, K. P219L substitution in human D-amino acid oxidase impacts the ligand binding and catalytic efficiency (2020), J. Biochem., 168, 557-567 .
[Subramanian 2018] Subramanian, K.; Gora, A.; Spruijt, R.; Mitusinska, K.; Suarez-Diez, M.; Martins Dos Santos, V.; Schaap, P.J. Modulating D-amino acid oxidase (DAAO) substrate specificity through facilitated solvent access (2018), PLoS ONE, 13, e0198990 .
[Shimekake 2019] Shimekake, Y.; Furuichi, T.; Abe, K.; Kera, Y.; Takahashi, S. A novel thermostable D-amino acid oxidase of the thermophilic fungus Rasamsonia emersonii strain YA (2019), Sci. Rep., 9, 11948 .